Organism: Homo sapiens

Regulation collected from pathway and interaction resources:
AR (Androgen receptor) regulates transcription of [this gene product] [HTRIdb; PMID 20610535]
Transcription factors without a cited paper, each regulates transcription of [this gene product]: E2F1 [PAZAR, RegNetwork, TRED, DoRothEA confidence A]

Intercellular roles and location: intracellular

Target: TBC1D16
Identifier: Q8TBP0
Protein name: TBC1 domain family member 16